Tetrahydrofolate biosynthesis in Staphylococcus aureus

Class: Cofactor biosynthesis

Sub-pathway: 2-amino-4-hydroxy-6-hydroxymethyl-7,8-dihydropteridine diphosphate from 7,8-dihydroneopterin triphosphate
Step 3 of 4: Dihydroneopterin aldolase, gene folB, UniProt P56740, EC 4.1.2.25, 5.1.99.8
  7,8-dihydroneopterin = 6-hydroxymethyl-7,8-dihydropterin + glycolaldehyde [RHEA:10540] PMID:9586996
  7,8-dihydroneopterin = 7,8-dihydromonapterin [RHEA:45328]

Sub-pathway: 7,8-dihydrofolate from 2-amino-4-hydroxy-6-hydroxymethyl-7,8-dihydropteridine diphosphate and 4-aminobenzoate
Step 1 of 2: Dihydropteroate synthase, gene folP, UniProt O05701, EC 2.5.1.15
  (7,8-dihydropterin-6-yl)methyl diphosphate + 4-aminobenzoate = 7,8-dihydropteroate + diphosphate [RHEA:19949] PMID:9149138
  Cofactors: Mg(2+)
  Function: Catalyzes the condensation of para-aminobenzoate (pABA) with 6-hydroxymethyl-7,8-dihydropterin diphosphate (DHPt-PP) to form 7,8-dihydropteroate, the immediate precursor of folate derivatives.
  Evidence for the pathway: curator inference (PMID:9149138)

Sub-pathway: 5,6,7,8-tetrahydrofolate from 7,8-dihydrofolate
Step 1 of 1: Dihydrofolate reductase type 1 from Tn4003, gene dfrA, UniProt P13955, EC 1.5.1.3
  (6S)-5,6,7,8-tetrahydrofolate + NADP(+) = 7,8-dihydrofolate + NADPH + H(+) [RHEA:15009]
Step 1 of 1: Dihydrofolate reductase, gene folA, UniProt P0A017, EC 1.5.1.3
  (6S)-5,6,7,8-tetrahydrofolate + NADP(+) = 7,8-dihydrofolate + NADPH + H(+) [RHEA:15009]
  Function: Key enzyme in folate metabolism. Catalyzes an essential reaction for de novo glycine and purine synthesis, and for DNA precursor synthesis.
